Target: PALM
Organism: Homo sapiens
Identifier: O75781
Protein name: Paralemmin-1

Regulation collected from pathway and interaction resources:
1. AR (Androgen receptor) regulates transcription of PALM [HTRIdb; PMID 20610535]

Intercellular roles and location: intracellular, plasma membrane